Caption: Two models for the formation of the new compartment in class E vps mutants. (A) Proteins bound for the vacuole in wild-type cells are normally packaged into at least two separate classes of transport vesicles that subsequently fuse with the vacuole. In class E vps mutants, these pathways fail to merge. In addition, late-Golgi proteins such as A-ALP enter the pathway defined by CPY as a consequence of the class E vps mutation. (B) Proteins bound for the vacuole in wild-type cells normally pass through a prevacuolar endosome-like compartment. Late-Golgi proteins are hypothesized to cycle between the late-Golgi compartment and the prevacuole. In class E vps mutants, most protein traffic (an exception being ALP) from the putative endosome-like organelle either to the vacuole or back to the late Golgi is restricted, leading to morphological exaggeration of the organelle. The steady-state resident proteins for each compartment are shown in parentheses.
Paper: The Yeast vps Class E Mutants: The Beginning of the Molecular Genetic Analysis of Multivesicular Body Biogenesis. Emily M. Coonrod, et al. Mol Biol Cell. 2010 Dec 1;21(23):4057-4060. PMC2993735, F9
Pathway figure: Two models for the formation of the new compartment in class E vps mutants
